Organism: Homo sapiens

Regulation collected from pathway and interaction resources:
E2F4 (Transcription factor E2F4) regulates transcription of [this gene product] [HTRIdb; PMID 17531812]

Intercellular roles and location: cell surface, extracellular, plasma membrane, plasma membrane transmembrane, receptor, transmembrane

Target: GPR141
Identifier: Q7Z602
Protein name: Probable G protein-coupled receptor 141